MNXR161629: Phospholipid: diacylglycerol acyltransferase (14:0/20:5(5Z,8Z,11Z,14Z,17Z)/20:5(5Z,8Z,11Z,14Z,17Z))

Reaction: 1,2-Diacyl-sn-glycerol(14:0/20:5(5Z,8Z,11Z,14Z,17Z)) (MNXM1091508) + Phosphatidylcholine(16:0/20:5(5Z,8Z,11Z,14Z,17Z)) (MNXM1093729) = 1-16:0-2-lysophosphatidylcholine (MNXM1091649) + Triacylglycerol (14:0/20:5(5Z,8Z,11Z,14Z,17Z)/20:5(5Z,8Z,11Z,14Z,17Z)) (MNXM1094169)
Not balanced or not checked.
Compounds:
- 1,2-Diacyl-sn-glycerol(14:0/20:5(5Z,8Z,11Z,14Z,17Z)) (MNXM1091508; biggM:12dgr140205n3)
- Phosphatidylcholine(16:0/20:5(5Z,8Z,11Z,14Z,17Z)) (MNXM1093729; biggM:pc160205n3)
- 1-16:0-2-lysophosphatidylcholine (MNXM1091649; biggM:1agpc160)
- Triacylglycerol (14:0/20:5(5Z,8Z,11Z,14Z,17Z)/20:5(5Z,8Z,11Z,14Z,17Z)) (MNXM1094169; biggM:tag140205n3205n3)

The same reaction in each source database:
- BiGG PLDAGAT_MYRS_EPA_EPA_PC_2_c (Phospholipid: diacylglycerol acyltransferase (14:0/20:5(5Z,8Z,11Z,14Z,17Z)/20:5(5Z,8Z,11Z,14Z,17Z))): 1-16:0-2-lysophosphatidylcholine + Triacylglycerol (14:0/20:5(5Z,8Z,11Z,14Z,17Z)/20:5(5Z,8Z,11Z,14Z,17Z)) = 1,2-Diacyl-sn-glycerol(14:0/20:5(5Z,8Z,11Z,14Z,17Z)) + Phosphatidylcholine(16:0/20:5(5Z,8Z,11Z,14Z,17Z))
